Reaction: NADH (MNXM10) + geranate (MNXM1370332) + 2 H(+) (MNXM1) = (2E)-geranial (MNXM1368412) + NAD(+) (MNXM8) + H2O (WATER)
Mass and charge balanced.
Compounds:
- NADH (MNXM10; chebi:57945), C21H27N7O14P2, charge -2, SMILES NC(=O)C1=CN([C@@H]2O[C@H](COP(=O)([O-])OP(=O)([O-])OC[C@H]3O[C@@H](N4C=NC5=C4N=CN=C5N)[C@H](O)[C@@H]3O)[C@@H](O)[C@H]2O)C=CC1
- geranate (MNXM1370332; chebi:67260), C10H15O2, charge -1, SMILES CC(C)=CCC/C(C)=C/C(=O)[O-]
- H(+) (MNXM1; mnx:PROTON), H, charge 1, SMILES [H+]
- (2E)-geranial (MNXM1368412; chebi:16980), C10H16O, charge 0, SMILES CC(C)=CCC/C(C)=C/C=O
- NAD(+) (MNXM8; chebi:57540), C21H26N7O14P2, charge -1, SMILES NC(=O)C1=CC=C[N+]([C@@H]2O[C@H](COP(=O)([O-])OP(=O)([O-])OC[C@H]3O[C@@H](N4C=NC5=C4N=CN=C5N)[C@H](O)[C@@H]3O)[C@@H](O)[C@H]2O)=C1
- H2O (WATER; mnx:WATER), H2O, charge 0, SMILES [H]O[H]

The same reaction in each source database:
- KEGG: Geranial + NAD+ + H2O <=> Geranic acid + NADH + H+
- MetaCyc: geranial + NAD+ + H2O <=> geranate + NADH + 2 H+
- Rhea: (2E)-geranial + NAD(+) + H2O = geranate + NADH + 2 H(+)
- SABIO-RK: NAD+ + H2O + Geranial = NADH + H+ + (2E)-3,7-Dimethylocta-2,6-dienoic acid
- ModelSEED: H2O + NAD + Geranial = NADH + 2 H+ + Geranic acid

Names: geranial:NAD+ oxidoreductase; R08086; geranal dehydrogenase; aldehyde dehydrogenase (NAD(+)); geranial dehydrogenase
EC numbers: 1.2.1.-; 1.2.1.3 (aldehyde dehydrogenase (NAD(+))); 1.2.1.86 (geranial dehydrogenase)
Source identifiers: KEGG R08086, MetaCyc RXN-11970, Rhea 34351, SABIO-RK 9889, ModelSEED rxn07875
MetaNetX MNXR196115
